# Interleukin-12 complex
Organism: Mus musculus
Complex Portal accession: CPX-387
Also called: p35p40 complex; CLMF; IL12 complex; IL-12 complex; Cytotoxic lymphocyte maturation factor; p35-p40 complex; Natural killer cell stimulatory factor; NKSF
Assembly: Heterodimer

Cytokine complex that activates and stimulates proliferation of a wide range of lymphocytes, in particular natural killer cells and T helper 1 (Th1) cells, upon binding to its receptor subunits Il12rb1 (Q60837) and Il12rb2 (P97378). Formation of the ligand-receptor complex (CPX-388) initiates the JAK-STAT signaling pathway which ultimately activates transcription of interferon (IFN)-gamma which, in turn, stimulates production of IL12 leading to a positive regulation loop. Produced by antigen-presenting cells in response to Interleukin-18 and/or the related Interleukin-23 (CPX-3293). Anti-inflammatory agent that counteracts Interleukin-23 and inhibits Interleukin-17 secretion by activated T cells.

Properties: Il12a (p35) binds a hydrophobic, negatively charged, deep pocket of Il12b (p40) via several disulfide-bonds.

Gene Ontology: extracellular space (GO:0005615); cytokine activity (GO:0005125); positive regulation of NK T cell proliferation (GO:0051142); immune response (GO:0006955); interleukin-12 receptor binding (GO:0005143); positive regulation of interferon-gamma production (GO:0032729); positive regulation of T cell proliferation (GO:0042102); positive regulation of natural killer cell proliferation (GO:0032819); positive regulation of JAK-STAT cascade (GO:0046427); interleukin-12 complex (GO:0043514)

Components:
1. Il12a processed chain (Interleukin-12 subunit alpha, UniProt P43431-PRO_0000015608), 1 copy
2. Il12b processed chain (Interleukin-12 subunit beta, UniProt P43432-PRO_0000010933), 1 copy

Evidence: biological system reconstruction evidence based on orthology evidence used in manual assertion (ECO:0005544); wwpdb:8cr6
References: PMID 25516297, PMID 19088061, PMID 11114383, PMID 10899108, PMID 7722452, PMID 1674604, PMID 38287195